Organism: Mycobacterium avium 104
Source: RegPrecise 3
Regulator type: RNA regulatory element
Size: 1 genes in 1 operons
Method: comparative genomics reconstruction; positions are relative to the first gene's start codon

Regulated operons:
Operon MAV_2141
  Element: TCCCGACAGCGCCTA... at -148 (score 50.3)
  MAV_2141: Hypothetical protein

Regulon: ykkC-yxkD regulon
Biological process: Multidrug resistance
Regulator family: RF00442
Regulog: ykkC-yxkD - Mycobacteriaceae
